Rpl5: innate immunity interactions
Curated in InnateDB. Organism: Mus musculus.

- Eed physically associates with Rpl5 (physical association). coimmunoprecipitation, stem cell, embryo, PMID 24457600